Pathway figure: In vitro liver organoid model creation
Paper: Using Liver Organoids as Models to Study the Pathobiology of Rare Liver Diseases. Dalia A. Obeid, et al. Biomedicines. 2024 Feb;12(2). PMC10887144, F1
Candidate Homo sapiens genes, from OCR of the figure and alias matching: BMP4, FGF4, EGF, HGF, STH, OSM

Caption: Schematic diagram of in vitro liver organoid model creation. Various cell types (induced by pluripotent cells, hepatocytes, cholangiocytes, and adult stem cells or Lgr5+ liver stem cells) are the primary cell sources commonly used to generate organoids. Excised or biopsy specimens from humans (healthy or diseased patients) are used to obtain cells for organoid growth by incubating them with various signaling factors. Abbreviations: FGF, fibroblast growth factor; BMP, bone morphogenic protein; Wnt, noncanonical Wnt/calcium pathway; VEGF, vascular endothelial growth factor; HGF, hepatocyte growth factor; FGF, fibroblast growth factor; TGF, transforming growth factor; ROCK, ROCK signaling pathway regulates cell morphology; BDM, 2,3-butanedione monoxime; OSM, oncostatin M; STH, somatotropin; HCM, hepatocyte culture medium; TNF-α, tumor necrosis factor alpha; DEX, dexamethasone
